CEMIP2
Type: protein
Organism: Homo sapiens
Identifier: Q9UHN6
Protein name: Cell surface hyaluronidase CEMIP2

Curated causal relations that act on it:
MARCHF9 (E3 ubiquitin-protein ligase MARCHF9) destabilizes CEMIP2 by ubiquitination.
  Evidence (PMID 19457934; Homo sapiens, B-lymphocyte cell line): MARCH9, a member of the RING-CH family of transmembrane E3 ubiquitin ligases, down-regulates CD4, major histocompatibility complex-I (MHC), and ICAM-1 in lymphoid cells. To identify novel MARCH9 substrates, we used high throughput flow cytometry and quantitative mass spectrometry by stable isotope labeling by amino acids in cell culture (SILAC) to determine the differential expression of plasma membrane proteins in a MARCH9-expressing B cell line. This combined approach identified 13 potential new MARCH9 targets.